geranylgeranyl-bacteriopheophytin (cpd25563) in ModelSEED biochemistry

formula C55H71N4O6, charge 1, mass 881.0; SMILES CCC1c2cc3[nH]c4c(c3C)C(=O)C(C(=O)OC)c4c3nc(cc4[nH]c(cc([nH+]2)C1C)c(C(C)=O)c4C)[C@@H](C)[C@@H]3CCC(=O)OC/C=C(\C)CC/C=C(\C)CC/C=C(\C)CCC=C(C)C; InChIKey MWLNWZTUKAFHNF-DGOYKFSJSA-O

Synonyms: geranylgeranyl bacteriopheophytin

MetaCyc CPD-9098

Formed in:
- 3 NADP + bacteriophaeophytin a <=> 3 NADPH + 3 H+ + geranylgeranyl-bacteriopheophytin (rxn40695, EC 1.3.1.111)
Consumed in:
- NADPH + H+ + geranylgeranyl-bacteriopheophytin <=> NADP + dihydrogeranylgeranyl-bacteriopheophytin (rxn25157)